Pathway figure: Schematic illustration of pathways associated with Nrf2 signal
Paper: Emerging roles of Nrf2 signal in non-small cell lung cancer. Yijun Tian, et al. J Hematol Oncol. 2016;9:14. PMC4769825, F2
Text mining of the figure suggests these Homo sapiens genes: KEAP1, MAF, PGD, G6PD
Text mining of the figure suggests these Mus musculus genes: 106821731, Keap1, Maf, Pgd

Caption: Schematic illustration of pathways associated with Nrf2 signal. Keap1 assembles Cullin 3 and binds to the ETGE and DLG sites of Nrf2 through Kelch domain, leading to the degradation of Nrf2. In the absence of Keap1, Nrf2 translocates from cytoplasm to nuclear to bind with ARE in the promoter region of target gene, leading to the transcriptional activation of genes related to inflammation, detoxication, and metabolic regulation. However, Nrf2 activity could be modified by acetylation and deacetylation through NF-kappa B or ER pathway. Nrf2 activity could also be inhibited by Bach1 through competitively binding with ARE. Mutant K-ras promotes Nrf2 transcriptional through TPA responsive element. Several microRNAs have been shown to inhibit Nrf2 or Keap1. BTB Broad complex, Tramtrack, and Bric à brac, ARE antioxidant responsive element, ER estrogen receptor, Ub ubiquitin, CBP CREB-binding protein
